Phosphamidon
Homo sapiens, Comparative Toxicogenomics Database, MeSH D010707

Phosphamidon results in decreased activity of protein:
- ACHE (PMID 4859365)

Phosphamidon metabolite affects the activity of protein:
- TP53 (PMID 35435491)

Interactions in context:
- asoxime chloride inhibits the reaction [Phosphamidon results in decreased activity of ACHE protein] (PMID 8783813)
- HLo 7 inhibits the reaction [Phosphamidon results in decreased activity of ACHE protein] (PMID 8783813)
- Obidoxime Chloride inhibits the reaction [Phosphamidon results in decreased activity of ACHE protein] (PMID 8783813)
- [Phosphamidon co-treated with Dichlorvos] results in decreased activity of ACHE protein (PMID 4859365)
- pralidoxime inhibits the reaction [Phosphamidon results in decreased activity of ACHE protein] (PMID 8783813)

Effects on cell and tissue processes:
- Acetylcysteine inhibits the reaction [Phosphamidon results in increased apoptotic process], in Leukocytes, Mononuclear (PMID 20979154)
- Curcumin inhibits the reaction [Phosphamidon results in increased apoptotic process], in Leukocytes, Mononuclear (PMID 20979154)
- Phosphamidon results in increased apoptotic process, in Leukocytes, Mononuclear (PMID 20979154)
- [Phosphamidon results in increased apoptotic process] which results in decreased abundance of Glutathione, in Leukocytes, Mononuclear (PMID 20979154)
- Phosphamidon results in decreased cell population proliferation, in Leukocytes, Mononuclear (PMID 20979154)
- [Phosphamidon results in decreased cell population proliferation] which results in decreased abundance of Glutathione, in Leukocytes, Mononuclear (PMID 20979154)
